Caption: The regulatory genes involved in seed vigor during seed development in rice. The states of seed development according to . Only several genes, such as PFP1, PcG-OsFIE1, and OsLTPL36, regulating reserves accumulation have been reported to be involved in seed vigor. The LEA, sHSP, USP, antioxidative proteins, dehydrins, and DNA J family are involved in the acquisition of desiccation tolerance. The RBP plays important roles in the stability of long-lived mRNAs. The genes regulate seed dormancy mainly through ABA and GA pathways in rice. The G, PHS8, OsEMF2b, PHS9-D, OsCNX6, and OsWRKY29 regulate seed dormancy involved in ABA pathway, and qSD1-2 and MIR156 regulate seed dormancy involved in GA pathway. Arrows and lines with slanted dashes indicate positive and negative effects, respectively. ABA, abscisic acid; GA, gibberellin; SSPs, seed storage proteins; LEA, late embryonic abundant; RBP, RNA-binding protein; PFP1, pyrophosphate-fructose 6-phosphate 1-phosphotransferase; DU3, mRNA cap-binding protein gene; RSR1, rice starch regulator1; OsZIP58, basic leucine zipper transcription factor; SSG4/SSG6, substandard starch grain; FLO7, floury endosperm; FSE1, floury shrunken endosperm 1; PcG, polycomb group; OsFIE1, fertilization-independent endosperm 1; OsLTPL36, lipid transporter; Sdr4, seed dormancy gene; PHS8/9-D, preharvest sprouting; OsABI3/5, ABA-responsive transcription factor; OsVP1, a homolog of the ABA-responsive transcription factor OsABI3; OsGAP, an interaction partner of the ABA receptor OsRCAR1; OsEMF2b, polycomb gene; G gene, stay-green G gene; NCED3, 9-cis-epoxycarotenoid dioxygenase; PSY, phytoene synthase; miR156, microRNA; IPA1, ideal plant architecture 1; MKKK62, protein kinases of MAPK cascade system; OsMFT, a homolog gene controlling wheat seed dormancy.
Paper: Advances in the Identification of Quantitative Trait Loci and Genes Involved in Seed Vigor in Rice. Jia Zhao, et al. Front Plant Sci. 2021;12:659307. PMC8316977, F1
Pathway figure: Advances in the Identification of Quantitative Trait Loci and Genes Involved in Seed Vigor in Rice
